A KEGG ortholog group

[Functional classification]
* KEGG Orthology (KO) > Brite Hierarchies > Protein families: signaling and cellular processes > Cytoskeleton proteins
* Cytoskeleton proteins > Eukaryotic cytoskeleton proteins > Microtubules > Tubulin-binding proteins > Microtubule-associated proteins (MAPs)

The ortholog described above: microtubule-associated protein 6
KEGG ortholog K10432
Symbol: MAP6

[Genes in model organisms]
* Homo sapiens (human): MAP6
* Mus musculus (house mouse): Map6
* Rattus norvegicus (rat): Map6
* Danio rerio (zebrafish): map6a, map6b

[References]
* Schwenk BM et al. The FTLD risk factor TMEM106B and MAP6 control dendritic trafficking of lysosomes. EMBO J 33:450-67 (2014) doi:10.1002/embj.201385857
